Recent Advancements and Challenges in Lignin Valorization: Green Routes towards Sustainable Bioproducts
Recent Advancements and Challenges in Lignin Valorization: Green Routes towards Sustainable Bioproducts. Mati Ullah, et al. Molecules. 2022 Sep;27(18):6055. PMC9500909, F6

Aromatics catabolism from the coniferyl, sinapyl and p-coumaryl branch. (A) Conversion of diverse compounds like the coniferyl-alcohol, 4-hydroxybenzoate and caffeate to aromatics protocatechuate and catechol occurs, which in turn are processed through the different enzyme systems involved in the β oxidation pathway. The acetyl CoA and succinyl CoA formed then goes through the TCA cycle, leading to the formation of triglycerols lipids, PHA, and other fine chemicals. (B) The sinapyl alcohol forms pyruvate and oxaloacetate through the Galate fission pathway, which enters to TCA cycle, leading to the formation of fine chemicals. In contrast, the p-coumaryl alcohol forms succinate + acetyl CoA through the β-ketoadipate pathway and pyruvate + acetyl CoA through the protocatechuate fission pathway, which in turn enter the TCA cycle and help in the formation of lipids, PHA or other bulk chemicals.
